Pathway figure: HIV-1 gp120 induces type-1 programmed cell death through ER stress employing IRE1A, JNK and AP-1 pathway
Paper: HIV-1 gp120 induces type-1 programmed cell death through ER stress employing IRE1α, JNK and AP-1 pathway. Ankit Shah, et al. Sci Rep. 2016;6:18929. PMC4703964, F7
Possible Homo sapiens genes, matched automatically to the figure's text: GDF10, HSPA5, MAPK8, MAPK9, MAPK10, NFKB1, RELA, RELB, REL, NFKB2, FOS, FOSB, JUN, JUNB, JUND, FOSL1, FOSL2, DDIT3

Caption: The major signaling pathway sought in the present work is IRE1α signaling cascade, which is responsible for HIV-1 gp120-mediated ER stress. The increase in BiP and CHOP levels suggest increased ER stress. This activates IRE1α pathway, which further increases splicing of XBP-1 and activation of JNK. The post-translational activation of JNK further activates AP-1, which functions as a transcription factor to increase the expressions of CHOP. The increase in ER stress in this manner then activates the intrinsic caspase cascade via caspase-3 and caspase-9 cleavage. Together, these cascades ultimately lead to cell death in astrocytes.
